Left side:
- 5alpha-cholest-7-en-3-one [lathosterone]: CHEBI:71550; formula C27H44O, charge 0; SMILES CC(C)CCC[C@@H](C)[C@H]1CC[C@H]2C3=CC[C@H]4CC(=O)CC[C@]4(C)[C@H]3CC[C@]12C
- 3 x reduced [NADPH--hemoprotein reductase]: GENERIC:11964; reactive part FMNH2 (CHEBI:57618)
- 3 x O2 [dioxygen]: CHEBI:15379; formula O2, charge 0; SMILES O=O
Right side:
- (25S)-Delta7-dafachronate [(25S)-Δ7-dafachronate]: CHEBI:71542; formula C27H41O3, charge -1; SMILES C[C@H](CCC[C@H](C)C(=O)[O-])[C@H]1CC[C@H]2C3=CC[C@H]4CC(=O)CC[C@]4(C)[C@H]3CC[C@]12C
- 3 x oxidized [NADPH--hemoprotein reductase]: GENERIC:11965; reactive part FMN (CHEBI:58210)
- 4 x H2O [water]: CHEBI:15377; formula H2O, charge 0; SMILES O
- 4 x H(+) [hydron]: CHEBI:15378; formula H, charge 1; SMILES [H+]
Reaction SMILES (left to right): [H][C@@]12C/C=C3\[C@]([H])(CC[C@@]4(C)[C@@]3([H])CC[C@]4([H])[C@H](C)CCCC(C)C)[C@@]1(C)CCC(=O)C2.CC1=C(C)C=C2C(=C1)NC1=C(NC(=O)NC1=O)N2C[C@H](O)[C@H](O)[C@H](O)COP(=O)([O-])[O-].CC1=C(C)C=C2C(=C1)NC1=C(NC(=O)NC1=O)N2C[C@H](O)[C@H](O)[C@H](O)COP(=O)([O-])[O-].CC1=C(C)C=C2C(=C1)NC1=C(NC(=O)NC1=O)N2C[C@H](O)[C@H](O)[C@H](O)COP(=O)([O-])[O-].O=O.O=O.O=O>>[H][C@@]12C/C=C3\[C@]([H])(CC[C@@]4(C)[C@@]3([H])CC[C@]4([H])[C@H](C)CCC[C@H](C)C(=O)[O-])[C@@]1(C)CCC(=O)C2.CC1=C(C)C=C2C(=C1)/N=C1/C(=O)[N-]C(=O)N=C1N2C[C@H](O)[C@H](O)[C@H](O)COP(=O)([O-])[O-].CC1=C(C)C=C2C(=C1)/N=C1/C(=O)[N-]C(=O)N=C1N2C[C@H](O)[C@H](O)[C@H](O)COP(=O)([O-])[O-].CC1=C(C)C=C2C(=C1)/N=C1/C(=O)[N-]C(=O)N=C1N2C[C@H](O)[C@H](O)[C@H](O)COP(=O)([O-])[O-].[H]O[H].[H]O[H].[H]O[H].[H]O[H].[H+].[H+].[H+].[H+]
Status: approved, chemically balanced.

Enzymes curated in Swiss-Prot (1 proteins, 1 organisms):
- Caenorhabditis elegans: daf-9, 3-ketosteroid oxygenase (H2KYS3; physiological direction left-to-right; experimental; PMID:16529801, PMID:22505847)

Literature: PMID:22505847, PMID:16529801

These participants make up RHEA:66620: 5alpha-cholest-7-en-3-one + 3 reduced [NADPH--hemoprotein reductase] + 3 O2 = (25S)-Delta7-dafachronate + 3 oxidized [NADPH--hemoprotein reductase] + 4 H2O + 4 H(+)
